D-Lysine catabolic process (Mouse)
GO-CAM causal activity model. Organism: Mus musculus.

Steps, upstream to downstream:
1. D-amino-acid oxidase activity, enabled by Dao [direct assay, sequence orthology: PMID 14235341, PMID 25214427]
   input: D-lysinium(1+)
   occurs in: peroxisomal matrix [PMID 25214427]
   part of: amino acid catabolic process (occurs in brain) [PMID 25214427]
   is causally upstream of, positive effect (+) step 2 (Crym delta1-piperideine-2-carboxylate reductase activity)
2. delta1-piperideine-2-carboxylate reductase activity, enabled by Crym [direct assay: PMID 24467707]
   hydron + 1-piperideine-2-carboxylate + NADPH => NADP(+) + L-pipecolic acid zwitterion
   occurs in: peroxisomal matrix [PMID 25214427]
   part of: amino acid catabolic process (occurs in brain) [PMID 25214427]
   provides input for step 3 (Pipox L-pipecolate oxidase activity)
3. L-pipecolate oxidase activity, enabled by Pipox [direct assay: PMID 25214427]
   dioxygen + L-pipecolic acid zwitterion => hydrogen peroxide + (S)-1-piperideine-6-carboxylate
   occurs in: peroxisomal matrix [PMID 25214427]
   part of: amino acid catabolic process (occurs in brain) [PMID 25214427]
   is constitutively upstream of step 4 (Aldh7a1 L-aminoadipate-semialdehyde dehydrogenase [NAD(P)+] activity)
4. L-aminoadipate-semialdehyde dehydrogenase [NAD(P)+] activity, enabled by Aldh7a1 [mutant phenotype: PMID 32969477]
   water + NAD(1-) + L-allysine zwitterion => hydron + NADH(2-) + L-2-aminoadipate(1-)
   occurs in: mitochondrial matrix [PMID 20207735]
   part of: amino acid catabolic process (occurs in brain) [PMID 32969477, PMID 39661514]
   provides input for step 5 (Aadat L-2-aminoadipate:2-oxoglutarate transaminase activity)
5. L-2-aminoadipate:2-oxoglutarate transaminase activity, enabled by Aadat [direct assay, sequence orthology: PMID 12126930, PMID 20923787]
   2-oxoglutarate(2-) + L-2-aminoadipate(1-) => 2-oxoadipic acid + L-glutamate(1-)
   occurs in: mitochondrial matrix [PMID 12126930]
   part of: amino acid catabolic process (occurs in brain) [PMID 12126930, PMID 39661514]
   provides input for step 6 (Dhtkd1 oxidoreductase activity, acting on the aldehyde or oxo group of donors, disulfide as acceptor)
6. oxidoreductase activity, acting on the aldehyde or oxo group of donors, disulfide as acceptor, enabled by Dhtkd1 [mutant phenotype: PMID 28545977]
   occurs in: mitochondrial matrix [PMID 28545977]
   part of: amino acid catabolic process (occurs in brain) [PMID 28545977]
   provides input for step 7 (Dlst peptide glutaryltransferase activity)
7. peptide glutaryltransferase activity, enabled by Dlst [sequence orthology: PMID 29191460]
   occurs in: mitochondrial matrix [PMID 32160276]
   output: glutaryl-CoA(5-)
   part of: amino acid catabolic process (occurs in brain) [PMID 32695416]
8. glutaryl-CoA dehydrogenase activity, enabled by Gcdh [mutant phenotype: PMID 11854167, PMID 16573641]
   glutaryl-CoA(5-) + FAD(3-) => carbon dioxide + crotonoyl-CoA(4-) + FADH2(2-)
   occurs in: mitochondrial matrix [PMID 16573641]
   part of: amino acid catabolic process (occurs in brain) [PMID 32567100]

Gene products: Aadat, Aldh7a1, Crym, Dao, Dhtkd1, Dlst, Gcdh, Pipox